Zafirlukast Drug Metabolism Action Pathway (SMP0142998, PW144666)

Organism: Homo sapiens
Category: Drug Action

Compounds and other labels in the diagram
Zafirlukast